# IRAK2-IRAK4-MYD88 complex

Organism: Homo sapiens
Source: CORUM
Cell line: in vitro
Purification: molecular sieving; x-ray crystallography
Reference: PMID 20485341

Subunits (3):
- IRAK2 (interleukin 1 receptor associated kinase 2): Interleukin-1 receptor-associated kinase-like 2
- MYD88 (MYD88 innate immune signal transduction adaptor): Myeloid differentiation primary response protein MyD88
- IRAK4 (interleukin 1 receptor associated kinase 4): Interleukin-1 receptor-associated kinase 4

Synonyms: MyD88-IRAK4-IRAK2 complex; Myddosome-IRAK2 complex
Functions: pattern recognition receptor signaling pathway; toll-like receptor signaling pathway; MyD88-dependent toll-like receptor signaling pathway; defense response; inflammatory response; innate immune response; positive regulation of NF-kappaB transcription factor activity
